Salvage pathway of XTP in Helicobacter pylori 26695
Subsystem of iIT341, a genome-scale metabolic model of Helicobacter pylori 26695. It holds 2 reactions and 2 genes.

- Phosphate + Xanthosine <=> Alpha-D-Ribose 1-phosphate + Xanthine in the cytosol. Purine-nucleoside phosphorylase (Xanthosine) (EC 2.4.2.1, 2.4.2.-), encoded by HP1178. Rhea 27639, 27638; KEGG R02297; MetaNetX MNXR103349.
- 5-Phospho-alpha-D-ribose 1-diphosphate + Xanthine => Diphosphate + Xanthosine 5'-phosphate in the cytosol. Xanthine phosphoribosyltransferase (EC 2.4.2.8, 2.4.2.22), encoded by HP0735. Rhea 10800, 10803; KEGG R02142; MetaNetX MNXR105243.